BMP2-SMAD signaling mouse
GO-CAM causal activity model. Organism: Mus musculus.

Steps, upstream to downstream:
1. receptor ligand activity, enabled by Bmp2 [direct assay: PMID 7798324]
   occurs in: plasma membrane (part of mesenchymal cell) [PMID 7798324]
   part of: BMP signaling pathway [PMID 7798324]
   directly positively regulates (+) step 2 (Bmpr2 BMP receptor activity) [direct assay: PMID 21976273]

2. BMP receptor activity, enabled by Bmpr2 [direct assay: PMID 21976273]
   has part: BMP binding [PMID 21976273]; protein serine/threonine kinase activity [PMID 21976273]
   occurs in: plasma membrane (part of mesenchymal cell) [PMID 21976273, PMID 23041979]
   part of: BMP signaling pathway [PMID 21976273]
   directly positively regulates (+) step 3 (Bmpr1a BMP receptor activity) [author statement supported by traceable reference: PMID 10564272]

3. BMP receptor activity, enabled by Bmpr1a [mutant phenotype: PMID 10564272]
   has part: BMP binding [PMID 10564272]; protein serine/threonine kinase activity [PMID 10564272, PMID 11714695]
   part of: BMP signaling pathway [PMID 10564272]
   directly positively regulates (+) step 4 (Bmpr2 protein binding) [direct assay: PMID 16923969]

4. protein binding, enabled by Bmpr2 [physical interaction: PMID 16923969]
   input: Eps15l1 [PMID 16923969]
   occurs in: clathrin-coated pit (part of plasma membrane (part of mesenchymal cell)) [PMID 16923969]
   directly positively regulates (+) step 5 (transporter activity) [direct assay: PMID 16923969]

5. transporter activity
   ends in: nucleus (part of mesenchymal cell) [PMID 21976273]
   part of: protein import into nucleus [PMID 21976273]
   starts from: cytosol (part of mesenchymal cell) [PMID 21976273]
   transports or maintains localisation of: Smad1 [PMID 21976273]
   directly positively regulates (+) step 6 (Smad1 DNA-binding transcription factor activity, RNA polymerase II-specific) [direct assay: PMID 11714695, PMID 21976273]

6. DNA-binding transcription factor activity, RNA polymerase II-specific, enabled by Smad1 [direct assay: PMID 21976273]
   occurs in: nucleus (part of mesenchymal cell) [PMID 21976273]
   part of: BMP signaling pathway [PMID 21976273]

7. BMP signaling pathway
   part of: osteoblast differentiation [PMID 7798324]
   negatively regulates (-) muscle cell differentiation [direct assay: PMID 7798324]

8. BMP binding, enabled by Bmpr2 [direct assay: PMID 21976273]
   input: Bmp2 [PMID 21976273]

9. BMP binding, enabled by Bmpr1a [direct assay: PMID 21976273]
   input: Bmp2 [PMID 21976273]

10. protein serine/threonine kinase activity, enabled by Bmpr1a [author statement supported by traceable reference: PMID 10564272]
   output: Smad1 [PMID 21976273]

11. activity of Eps15l1
   part of: clathrin-dependent endocytosis

12. protein serine/threonine kinase activity, enabled by Bmpr2 [direct assay: PMID 21976273]

Gene products: Bmp2, Bmpr1a, Bmpr2, Eps15l1, Smad1